Reaction: ADP = phosphate
Not balanced or not checked.
Compounds:
- ADP (MNXM40333; chebi:456216), C10H12N5O10P2, charge -3, SMILES NC1=NC=NC2=C1N=CN2[C@@H]1O[C@H](COP(=O)([O-])OP(=O)([O-])[O-])[C@@H](O)[C@H]1O
- phosphate (MNXM9; chebi:43474), HO4P, charge -2, SMILES [H]OP(=O)([O-])[O-]

The same reaction in each source database:
- ModelSEED: Phosphate = ADP

Names: polyribonucleotide:phosphate adenylyltransferase; Polyribonucleotide:orthophosphate nucleotidyltransferase; R00437; polyribonucleotide nucleotidyltransferase
EC numbers: 2.7.7.8 (polyribonucleotide nucleotidyltransferase)
Source identifiers: ModelSEED rxn05842
MetaNetX MNXR135053
